Curated chemical-gene interactions, Comparative Toxicogenomics Database
Organism: Mus musculus

The compound binds to protein:
- Grm5 (PMID 20393458)

Interactions in context:
- the compound affects the reaction [[GOPC protein affects the susceptibility to Oxidopamine] which affects the phosphorylation of AKT1 protein] (PMID 33571554)
- the compound affects the reaction [Oxidopamine affects the phosphorylation of AKT1 protein] (PMID 33571554)
- the compound inhibits the reaction [[3-cyano-N-(1,3-diphenyl-1H-pyrazol-5-yl)benzamide co-treated with Glutamic Acid] results in increased phosphorylation of AKT1 protein] (PMID 27543109)
- the compound inhibits the reaction [[cyclohexyl carbamic acid 3'-carbamoylbiphenyl-3-yl ester co-treated with Glutamic Acid] results in increased phosphorylation of AKT1 protein] (PMID 27543109)
- the compound inhibits the reaction [[JZL 184 co-treated with Glutamic Acid] results in increased phosphorylation of AKT1 protein] (PMID 27543109)
- [the compound co-treated with Oxidopamine] results in decreased expression of BCL2 protein (PMID 33571554)
- the compound promotes the reaction [Biological Products results in increased expression of CASP3 protein modified form] (PMID 29458170)
- the compound inhibits the reaction [[Lipopolysaccharides co-treated with Galactosamine] results in decreased activity of CAT protein] (PMID 19153979)
- the compound inhibits the reaction [N-(4-chloro-2-((1,3-dioxo-1,3-dihydro-2H-isoindol-2-yl)methyl)phenyl)-2-hydroxybenzamide promotes the reaction [3,5-dihydroxyphenylglycine results in increased phosphorylation of CREB1 protein]] (PMID 16600209)
- FMR1 gene mutant form promotes the reaction [the compound binds to GRM5 protein] (PMID 20393458)
- the compound affects the reaction [[GOPC protein affects the susceptibility to Oxidopamine] which affects the phosphorylation of MAPK1 protein] (PMID 33571554)
- the compound affects the reaction [[GOPC protein affects the susceptibility to Oxidopamine] which affects the phosphorylation of MAPK3 protein] (PMID 33571554)
- the compound affects the reaction [[GOPC protein affects the susceptibility to Oxidopamine] which affects the phosphorylation of MAPK8 protein] (PMID 33571554)
- the compound affects the reaction [Oxidopamine affects the expression of GOPC protein] (PMID 33571554)
- GOPC protein affects the reaction [the compound promotes the reaction [Oxidopamine results in increased cleavage of PARP1 protein]] (PMID 33571554)
- the compound inhibits the reaction [[Lipopolysaccharides co-treated with Galactosamine] results in increased activity of GPT protein] (PMID 19153979)
- the compound binds to and results in decreased activity of GRM5 protein (PMID 19812363, 32585217)
- GRM5 affects the susceptibility to the compound (PMID 18377703)
- the compound inhibits the reaction [Acetaminophen results in increased activity of H6PD protein] (PMID 12547406)
- the compound affects the reaction [Oxidopamine affects the phosphorylation of MAPK1 protein] (PMID 33571554)
- the compound inhibits the reaction [[3-cyano-N-(1,3-diphenyl-1H-pyrazol-5-yl)benzamide co-treated with Glutamic Acid] results in increased phosphorylation of MAPK1 protein] (PMID 27543109)
- the compound inhibits the reaction [[cyclohexyl carbamic acid 3'-carbamoylbiphenyl-3-yl ester co-treated with Glutamic Acid] results in increased phosphorylation of MAPK1 protein] (PMID 27543109)
- the compound inhibits the reaction [Homocysteine results in increased phosphorylation of MAPK1 protein] (PMID 19850060)
- the compound inhibits the reaction [[JZL 184 co-treated with Glutamic Acid] results in increased phosphorylation of MAPK1 protein] (PMID 27543109)
- the compound inhibits the reaction [N-(4-chloro-2-((1,3-dioxo-1,3-dihydro-2H-isoindol-2-yl)methyl)phenyl)-2-hydroxybenzamide promotes the reaction [3,5-dihydroxyphenylglycine results in increased phosphorylation of MAPK1 protein]] (PMID 16600209)
- the compound affects the reaction [Oxidopamine affects the phosphorylation of MAPK3 protein] (PMID 33571554)
- the compound inhibits the reaction [[3-cyano-N-(1,3-diphenyl-1H-pyrazol-5-yl)benzamide co-treated with Glutamic Acid] results in increased phosphorylation of MAPK3 protein] (PMID 27543109)
- the compound inhibits the reaction [[cyclohexyl carbamic acid 3'-carbamoylbiphenyl-3-yl ester co-treated with Glutamic Acid] results in increased phosphorylation of MAPK3 protein] (PMID 27543109)
- the compound inhibits the reaction [Homocysteine results in increased phosphorylation of MAPK3 protein] (PMID 19850060)
- the compound inhibits the reaction [[JZL 184 co-treated with Glutamic Acid] results in increased phosphorylation of MAPK3 protein] (PMID 27543109)
- the compound inhibits the reaction [N-(4-chloro-2-((1,3-dioxo-1,3-dihydro-2H-isoindol-2-yl)methyl)phenyl)-2-hydroxybenzamide promotes the reaction [3,5-dihydroxyphenylglycine results in increased phosphorylation of MAPK3 protein]] (PMID 16600209)
- the compound inhibits the reaction [Oxidopamine results in increased phosphorylation of MAPK8 protein] (PMID 33571554)
- the compound promotes the reaction [Biological Products results in increased phosphorylation of MAPK8 protein] (PMID 29458170)
- the compound promotes the reaction [Biological Products results in increased phosphorylation of MAPK9 protein] (PMID 29458170)
- the compound inhibits the reaction [Acetaminophen results in increased activity of NOS2 protein] (PMID 12547406)
- the compound inhibits the reaction [Acetaminophen results in increased expression of NOS2 protein] (PMID 12547406)
- the compound promotes the reaction [Oxidopamine results in increased cleavage of PARP1 protein] (PMID 33571554)

Effects on cell and tissue processes:
- the compound affects the reaction [Oxidopamine results in decreased apoptotic process], in Dopaminergic Neurons, Cell Line (PMID 33571554)
- the compound inhibits the reaction [3-cyano-N-(1,3-diphenyl-1H-pyrazol-5-yl)benzamide inhibits the reaction [Glutamic Acid results in increased cell death]], in Embryo, Mammalian, Corpus Striatum, Neurons, Cells, Cultured (PMID 27543109)
- the compound inhibits the reaction [anandamide inhibits the reaction [Glutamic Acid results in increased cell death]], in Embryo, Mammalian, Corpus Striatum, Neurons, Cells, Cultured (PMID 27543109)
- the compound inhibits the reaction [arachidonyl-2-chloroethylamide inhibits the reaction [Glutamic Acid results in increased cell death]], in Embryo, Mammalian, Corpus Striatum, Neurons, Cells, Cultured (PMID 27543109)
- the compound inhibits the reaction [cyclohexyl carbamic acid 3'-carbamoylbiphenyl-3-yl ester inhibits the reaction [Glutamic Acid results in increased cell death]], in Embryo, Mammalian, Corpus Striatum, Neurons, Cells, Cultured (PMID 27543109)
- the compound inhibits the reaction [glyceryl 2-arachidonate inhibits the reaction [Glutamic Acid results in increased cell death]], in Embryo, Mammalian, Corpus Striatum, Neurons, Cells, Cultured (PMID 27543109)
- the compound inhibits the reaction [JZL 184 inhibits the reaction [Glutamic Acid results in increased cell death]], in Embryo, Mammalian, Corpus Striatum, Neurons, Cells, Cultured (PMID 27543109)
- the compound results in increased cell death, in Embryo, Mammalian, Corpus Striatum, Neurons, Cells, Cultured (PMID 27543109)
- the compound affects the reaction [Oxidopamine results in decreased cellular metabolic process], in Dopaminergic Neurons, Cell Line (PMID 33571554)
- GOPC protein affects the reaction [the compound affects the reaction [Oxidopamine results in decreased cellular metabolic process]], in Dopaminergic Neurons, Cell Line (PMID 33571554)
- the compound inhibits the reaction [[Lipopolysaccharides co-treated with Galactosamine] results in increased L-aspartate:2-oxoglutarate aminotransferase activity], in Plasma (PMID 19153979)
- the compound inhibits the reaction [[Lipopolysaccharides co-treated with Galactosamine] results in increased lipid catabolic process], in Liver (PMID 19153979)
- the compound promotes the reaction [Biological Products results in increased negative regulation of ATP biosynthetic process], in Liver, Hepatocytes, Cell Line (PMID 29458170)
- the compound promotes the reaction [Biological Products results in increased negative regulation of cell migration], in Liver, Hepatocytes, Cell Line (PMID 29458170)
- the compound promotes the reaction [Biological Products results in increased positive regulation of apoptotic process], in Liver, Hepatocytes, Cell Line (PMID 29458170)
- [the compound co-treated with 6-hydroxy-2,5,7,8-tetramethylchroman-2-carboxylic acid] promotes the reaction [Dizocilpine Maleate inhibits the reaction [beta-N-methylamino-L-alanine results in increased positive regulation of neuron death]], in Cerebral Cortex, Neurons, Astrocytes, Cells, Cultured (PMID 17098435)
- the compound inhibits the reaction [N-(2-aminoethyl)glycine results in increased positive regulation of neuron death], in Cerebral Cortex, Neurons, Neuroglia, Cells, Cultured (PMID 32585217)
- the compound promotes the reaction [Dizocilpine Maleate inhibits the reaction [beta-N-methylamino-L-alanine results in increased positive regulation of neuron death]], in Cerebral Cortex, Neurons, Astrocytes, Cells, Cultured (PMID 17098435)
- the compound promotes the reaction [Biological Products results in increased positive regulation of reactive oxygen species biosynthetic process], in Liver, Hepatocytes, Cell Line (PMID 29458170)
- [the compound co-treated with JZL 184] inhibits the reaction [3-cyano-N-(1,3-diphenyl-1H-pyrazol-5-yl)benzamide inhibits the reaction [Glutamic Acid results in decreased postsynaptic density protein 95 clustering]], in Embryo, Mammalian, Corpus Striatum, Neurons, Cells, Cultured (PMID 27543109)
- the compound inhibits the reaction [3-cyano-N-(1,3-diphenyl-1H-pyrazol-5-yl)benzamide inhibits the reaction [Glutamic Acid results in decreased postsynaptic density protein 95 clustering]], in Embryo, Mammalian, Corpus Striatum, Neurons, Cells, Cultured (PMID 27543109)
- [3-cyano-N-(1,3-diphenyl-1H-pyrazol-5-yl)benzamide co-treated with the compound co-treated with Glutamic Acid] results in decreased protein localization to presynaptic membrane, in Embryo, Mammalian, Corpus Striatum, Neurons, Cells, Cultured (PMID 27543109)
- [JZL 184 co-treated with the compound] inhibits the reaction [Glutamic Acid results in decreased protein localization to presynaptic membrane], in Embryo, Mammalian, Corpus Striatum, Neurons, Cells, Cultured (PMID 27543109)

Compound: 6-methyl-2-(phenylethynyl)pyridine (MeSH C121465)
